Lipoprotein biosynthesis (diacylglyceryl transfer) in Xanthomonas campestris pv. campestris (strain B100)

Class: Protein modification

Member: Phosphatidylglycerol--prolipoprotein diacylglyceryl transferase, gene lgt (xcc-b100_3565), UniProt B0RUI8, EC 2.5.1.145
  L-cysteinyl-[prolipoprotein] + a 1,2-diacyl-sn-glycero-3-phospho-(1'-sn-glycerol) = an S-1,2-diacyl-sn-glyceryl-L-cysteinyl-[prolipoprotein] + sn-glycerol 1-phosphate + H(+) [RHEA:56712]
  Location: Cell inner membrane; Multi-pass membrane protein
  Evidence for the pathway: by sequence model
